Candidate Homo sapiens genes, from OCR of the figure and alias matching: RAD51, MND1, PCNA, RFC5, RFC3, RFC1, RFC4, RFC2, POLD3

Caption: Fast and slow routes to break-induced telomere synthesis. Following double strand break response and end resection at ALT telomeres, two different pathways can be invoked, both leading to break-induced telomere synthesis. One involves the recruitment of RAD51 and HOP2-MND1 to the resected end, followed by RAD51-mediated homology search. This process, however, is believed to be slower than the second pathway, which involves the faster loading of the replication factor C (RFC)-mediated proliferating cell nuclear antigen PCNA, acting as an early sensor of telomere damage. PCNA then recruits Pol δ, with its subunit POLD3 crucial for telomere elongation.
Paper: ALT: A Multi-Faceted Phenomenon. Aurore Sommer, et al. Genes (Basel). 2020 Feb;11(2):133. PMC7073516, Figure 2
Pathway figure: Fast and slow routes to break-induced telomere synthesis
